Slc39a5 (MGI:MGI:1919336)
Organism: Mus musculus
Type: Gene Ontology causal activity model

Annotated activities:
- Slc39a5 acts causally upstream of or within positive regulation of mRNA splicing, via spliceosome [mutant phenotype: PMID 23636947]
- Slc39a5 acts causally upstream of or within intracellular zinc ion homeostasis [author statement supported by traceable reference: PMID 15358787]
- Slc39a5 acts causally upstream of or within cellular response to zinc ion starvation [direct assay: PMID 15358787]
- Slc39a5 acts causally upstream of or within zinc ion transport [author statement supported by traceable reference: PMID 15358787]
Other statements:
- Slc39a5 (located in basolateral plasma membrane (part of acinar cell)) [direct assay: PMID 15358787]
- Slc39a5 (located in basolateral plasma membrane (part of endodermal cell)) [direct assay: PMID 15358787]
- Slc39a5 (located in basolateral plasma membrane (part of enterocyte)) [direct assay: PMID 15358787]